Candidate Mus musculus genes, from OCR of the figure and alias matching: Fas, fa, Hc, Cm

Caption: Possible mechanism of connexin responses associated with acute exposure to fatty acids (FAs). FAs induce connexin (Cx) responses by interacting with membrane receptors, such as members of the G-protein coupled receptors (GPCRs), for example, GPR40 (free fatty acid receptor 1, FFAR1) or GPR120 (FFAR4), which are activated by medium- and long-chain FAs (Ichimura et al., ). The activation of these FFARs could involve an intracellular signaling pathway associated with different protein kinases (e.g., PKC, MAPK or AKT). Then, the activated kinase could induce at least two different effects: (1) modification of the open probability of Cx hemichannels (HCs) and/or gap junction channels (GJC), and/or (2) modification of Cx abundance in the cellular membrane (as HCs or GJCs) by changing the relative amount and distribution of intracellular Cx. In this model, the intracellular signaling associated with FFAR activation is lost after a wash out with a FA-free solution. A direct interaction between FAs and Cxs cannot be ruled out (?).
Paper: Regulation of Connexin-Based Channels by Fatty Acids. Carlos Puebla, et al. Front Physiol. 2017;8:11. PMC5258758, F1
Pathway figure: Possible mechanism of connexin responses associated with acute exposure to fatty acids (FAs)
